# CSDC2
Organism: Homo sapiens
Identifier: Q9Y534
Protein name: Cold shock domain-containing protein C2

Regulation collected from pathway and interaction resources:
1. Signalling regulators without a cited paper, each activates CSDC2: BUB1, CAMKK1, CLK2, CSNK1E, FGFR2, GSK3B, NEK2, NEK3, NPR2, PIM1, PRKACA, PRKCI, RPS6KA2, STK17A, TBK1, TGFBR2, TNNI3K [Wang]; CDK4, DYRK2, MAPKAPK5, WEE1 [PhosphoNetworks, Wang]
2. hsa-miR-373-3p targets the mRNA of CSDC2 [miRTarBase; PMID 31572429]
3. Binding partners, no direction known: PIK3R1 [DOMINO, SPIKE; PMID 17474147]; PPP2R1A [HuRI, IntAct; PMID 31515488, 32296183]

Intercellular roles and location: intracellular